Transcription factor: IRX3 (iroquois homeobox 3)
Species: Homo sapiens
Database: OmniPath curated transcription factor targets

Targets, with the resources that list them (1):
- GJA1 (gap junction protein alpha 1): CollecTRI, ExTRI, GOA, NTNU.Curated, SIGNOR; PMID 21825130
